Curated chemical-gene interactions, Comparative Toxicogenomics Database
Organism: organism not stated

The compound results in decreased activity of protein:
- PON1 (PMID 12963475)

Interactions in context:
- the compound inhibits the reaction [[Hydrogen Peroxide co-treated with Ferrous Compounds] results in increased oxidation of PTH protein] (PMID 19455640)

Effects on cell and tissue processes:
- the compound inhibits the reaction [Bleomycin affects the reaction [NADP results in increased DNA catabolic process]] (PMID 7062279)
- the compound affects DNA catabolic process, endonucleolytic, in Epidermis, Cells (PMID 23208442)

Compound: Edetic Acid (MeSH D004492)
